Organism: Homo sapiens

Regulation collected from pathway and interaction resources:
1. FOXP3 (Forkhead box protein P3) regulates transcription of [this gene product] [HTRIdb; PMID 20554955]

Intercellular roles and location: plasma membrane, receptor

Target: TRBJ1-1
Identifier: A0A0J9YXA8
Protein name: T cell receptor beta joining 1-1